Mitochondrial proteins

Organism: Plasmodium falciparum 3D7
Source: Malaria Parasite Metabolic Pathways (MPMP)

Proteins in the map:
- PF3D7_0104300: ubiquitin carboxyl-terminal hydrolase 1, putative
- PF3D7_0105200: RAP01
- PF3D7_0106700: small ribosomal subunit assembling AARP2 protein asparagine and aspartate rich protein 2
- PF3D7_0107400: ATP synthase-associated protein, putative
- PF3D7_0108600: dnaj domain-containing protein, putative
- PF3D7_0109950: respiratory chain complex 2 associated protein 3
- PF3D7_0110200: FAD-linked sulfhydryl oxidase ERV1, putative
- PF3D7_0202700: octaprenyl pyrophosphate synthase
- PF3D7_0203300: ERCC1 nucleotide excision repair protein, putative
- PF3D7_0204500: aspartate transaminase
- PF3D7_0204900: 2-methoxy-6-polyprenyl-1,4-benzoquinol methylase, mitochondrial, putative
- PF3D7_0207200: iron-sulfur assembly protein, putative
- PF3D7_0207300: serine repeat antigen 8
- PF3D7_0210400: 50S ribosomal protein L33, putative
- PF3D7_0211300: ubiquinol-cytochrome-c reductase complex assembly factor 1, putative
- PF3D7_0211700: tyrosine kinase-like protein, putative
- PF3D7_0213200: mitochondrial respiratory chain complex ii subunit, putative
- PF3D7_0217100: ATP synthase subunit alpha, mitochondrial
- PF3D7_0217900: thioesterase/thiol ester dehydrase-isomerase, putative
- PF3D7_0221600: Plasmodium exported protein, unknown function, pseudogene
- PF3D7_0302700: CDGSH iron-sulfur domain-containing protein, putative
- PF3D7_0303700: lipoamide acyltransferase component of branched-chain alpha-keto acid dehydrogenase complex
- PF3D7_0306000: cytochrome b-c1 complex subunit 8, putative
- PF3D7_0306400: FAD-dependent glycerol-3-phosphate dehydrogenase, putative
- PF3D7_0306500: Cytochrome c oxidase subunit 6C, putative
- PF3D7_0311800: ATP synthase F0 subunit d-like protein, putative
- PF3D7_0316100: ribosomal protein l27, mitochondrial, putative
- PF3D7_0322000: peptidyl-prolyl cis-trans isomerase
- PF3D7_0322500: iron-sulfur assembly protein, putative
- PF3D7_0405000: ATP-dependent RNA helicase ddx51, putative
- PF3D7_0407100: methyltransferase, putative
- PF3D7_0409400: chaperone protein dnaj; heat shock protein 40
- PF3D7_0412100: ribosomal protein s12, mitochondrial, mtrps12
- PF3D7_0413500: phosphoglucomutase-2
- PF3D7_0415600: GTP:AMP phosphotransferase
- PF3D7_0416600: prohibitin-like protein phbl, putative
- PF3D7_0416700: CDGSH iron-sulfur domain-containing protein, putative
- PF3D7_0420400: ribosome-recycling factor
- PF3D7_0502200: protein mpv17, putative
- PF3D7_0503000: 50S ribosomal protein L28, apicoplast, putative
- PF3D7_0504600: 2-oxoisovalerate dehydrogenase subunit beta, mitochondrial, putative
- PF3D7_0513400: GTP-binding protein yiha1, yiha1
- PF3D7_0513500: mitochondrial import inner membrane translocase subunit TIM16, putative
- PF3D7_0514000: tubulin--tyrosine ligase, putative
- PF3D7_0515900: NLI interacting factor-like phosphatase, putative
- PF3D7_0518200: SWIB/MDM2 domain-containing protein
- PF3D7_0519300: protoheme ix farnesyltransferase COX10
- PF3D7_0521500: ribosomal large subunit pseudouridylate synthase, putative
- PF3D7_0521800: afg1-like atpase, putative
- PF3D7_0522500: 50S ribosomal protein L17, apicoplast, putative
- PF3D7_0522700: iron-sulfur cluster assembly protein SUFA
- PF3D7_0523300: COX18 cytochrome c oxidase subunit apicox18, putative
- PF3D7_0524600: 50S ribosomal protein L12, apicoplast, putative
- PF3D7_0524700: mitochondrial import receptor subunit TOM22, putative
- PF3D7_0525600: RNA methyltransferase, putative
- PF3D7_0527300: methionine aminopeptidase 1a, putative
- PF3D7_0529500: cell cycle regulator protein, putative
- PF3D7_0531000: surf1 domain-containing protein, putative
- PF3D7_0603200: mitochondrial chaperone BCS1, putative
- PF3D7_0603300: dihydroorotate dehydrogenase
- PF3D7_0603500: cation/H+ antiporter CAX
- PF3D7_0605200: acylphosphatase, putative
- PF3D7_0606500: polypyrimidine tract binding protein, putative
- PF3D7_0608310: sorting assembly machinery 50 kDa subunit, putative
- PF3D7_0608800: ornithine aminotransferase
- PF3D7_0609200: citrate synthase-like protein, putative
- PF3D7_0609400: mitochondrial cardiolipin synthase, putative
- PF3D7_0610600: calcium-dependent protein kinase 2
- PF3D7_0611200: ap2 domain transcription factor ap2-exp2
- PF3D7_0611300: ATP synthase-associated protein, putative, ATPTG2
- PF3D7_0615400: ribonuclease, putative
- PF3D7_0616800: malate:quinone oxidoreductase, putative
- PF3D7_0617000: mitochondrial import receptor subunit TOM40, putative
- PF3D7_0618600: rhomboid protease ROM10
- PF3D7_0620100: ATP synthase-associated protein, ATPTG12
- PF3D7_0622600: cytochrome b-c1 complex subunit 9, putative
- PF3D7_0623500: superoxide dismutase [Fe]
- PF3D7_0626100: oxidoreductase, short-chain dehydrogenase family, putative
- PF3D7_0626300: 3-oxoacyl-acyl-carrier protein synthase I/II
- PF3D7_0627400: mitochondrial import inner membrane translocase subunit TIM22, putative
- PF3D7_0630700: bifunctional methylenetetrahydrofolate dehydrogenase/cyclohydrolase, putative
- PF3D7_0704900: peptide chain release factor 2
- PF3D7_0705900: ATP synthase subunit C, putative
- PF3D7_0708700: cytochrome c oxidase subunit 4, putative, Cox4
- PF3D7_0709700: monoglyceride lipase
- PF3D7_0710900: 50S ribosomal protein L1, mitochondrial, putative
- PF3D7_0713600: ribosomal protein S5, mitochondrial, putative
- PF3D7_0715500: ATP synthase subunit epsilon, mitochondrial, putative
- PF3D7_0717400: queuine tRNA-ribosyltransferase, putative
- PF3D7_0718400: ribosomal protein S8, mitochondrial, putative
- PF3D7_0719100: ATP synthase F0 subunit a-like protein
- PF3D7_0720400: ferrodoxin reductase-like protein
- PF3D7_0722700: respiratory chain complex 3 associated protein 1
- PF3D7_0724400: mitochondrial import inner membrane translocase subunit TIM14, putative
- PF3D7_0726900: mitochondrial import inner membrane translocase subunit TIM50, putative
- PF3D7_0727200: cysteine desulfurase ISCS
- PF3D7_0728400: sdh5 domain-containing protein, putative
- PF3D7_0729600: cox assembly mitochondrial protein, putative
- PF3D7_0807700: serine protease DegP
- PF3D7_0808450: respiratory chain complex 2 associated protein 1
- PF3D7_0810200: ABC1 family, putative, ABCK1
- PF3D7_0811100: mitochondrial carrier protein, putative
- PF3D7_0812200: trypsin-like serine protease, putative
- PF3D7_0814300: aaa family ATPase, putative
- PF3D7_0815300: FAD-dependent monooxygenase, putative
- PF3D7_0815400: ATP synthase-associated protein, putative, ATPTG3
- PF3D7_0816400: EF-hand calcium-binding domain-containing protein
- PF3D7_0820200: phosphatidylglycerophosphate synthase
- PF3D7_0820700: 2-oxoglutarate dehydrogenase E1 component
- PF3D7_0822000: mitochondrial ribosomal protein L4 precursor, putative
- PF3D7_0823600: lipoate-protein ligase B, FTO
- PF3D7_0823900: dicarboxylate/tricarboxylate carrier, DTC
- PF3D7_0824100: 3'-5' exonuclease, putative
- PF3D7_0824300: GTP-binding protein obg2, putative
- PF3D7_0825200: translation initiation factor IF-3
- PF3D7_0827000: ATP-dependent RNA helicase DBP10, putative
- PF3D7_0827100: translation initiation factor IF-2, putative
- PF3D7_0827500: ribosomal protein l21, apicoplast, putative
- PF3D7_0828400: mitochondrial inner membrane protein OXA1, putative
- PF3D7_0829200: prohibitin, putative
- PF3D7_0905200: mitochondrial carrier protein, putative
- PF3D7_0907400: ATP-dependent protease ATPase subunit ClpY
- PF3D7_0908800: mitochondrial carrier protein, putative
- PF3D7_0913500: apicoplast-minus ipp-rescued 4
- PF3D7_0915700: COX30
- PF3D7_0917100: N-glycosylase/DNA lyase, putative
- PF3D7_0919500: major facilitator superfamily domain-containing protein, MFS3
- PF3D7_0920100: chaperone, putative
- PF3D7_0920500: ADP-ribosylation factor, putative
- PF3D7_0923200: nitric oxide synthase, putative
- PF3D7_0924300: thiamine pyrophosphokinase
- PF3D7_0925300: proline--tRNA ligase, putative
- PF3D7_0925500: thioredoxin-like protein 2
- PF3D7_0927300: fumarate hydratase
- PF3D7_0927800: COX5B cytochrome c oxidase subunit 5B, putative
- PF3D7_0927900: phosphatidylserine decarboxylase
- PF3D7_0928000: COX6b cytochrome c oxidase subunit 6B, putative
- PF3D7_0930900: NifU-like protein, putative
- PF3D7_0932400: peptide chain release factor 1
- PF3D7_0933600: cytochrome b-c1 complex subunit 1, putative
- PF3D7_0934300: ATP synthase-associated protein, ATP8
- PF3D7_1005700: peptidase
- PF3D7_1008200: flap endonuclease, putative
- PF3D7_1008900: adenylate kinase
- PF3D7_1009300: AMP-binding protein, putative
- PF3D7_1009500: metalloprotease
- PF3D7_1010000: ribosomal protein L43, mitochondrial, putative
- PF3D7_1014700: prohibitin 2, putative
- PF3D7_1015000: FAD synthetase, putative
- PF3D7_1015600: heat shock protein 60
- PF3D7_1016400: serine/threonine protein kinase, FIKK family
- PF3D7_1017200: enoyl-CoA hydratase-related protein, putative
- PF3D7_1019800: tRNA methyltransferase, putative
- PF3D7_1020500: ribosomal silencing factor rsfs, putative
- PF3D7_1022100: methyltransferase, putative
- PF3D7_1022900: COX13 CDGSH iron-sulfur domain-containing protein, putative
- PF3D7_1023400: HORMA domain protein, putative
- PF3D7_1024200: RNA-binding protein, putative
- PF3D7_1025100: glutamine--fructose-6-phosphate aminotransferase [isomerizing], putative
- PF3D7_1025200: ATP synthase mitochondrial F1 complex assembly factor 2, putative
- PF3D7_1025600: COX17 cytochrome c oxidase copper chaperone, putative
- PF3D7_1028100: protoporphyrinogen oxidase
- PF3D7_1032100: mRNA-decapping enzyme subunit 1, putative
- PF3D7_1033000: heptatricopeptide repeat-containing protein hpr1, putative
- PF3D7_1034200: ribosomal protein l27, putative
- PF3D7_1034300: thioredoxin-like associated protein 2, putative
- PF3D7_1034400: flavoprotein subunit of succinate dehydrogenase
- PF3D7_1037300: ADP, ATP carrier protein 1, aac1
- PF3D7_1037600: TFIIH basal transcription factor complex helicase XBP subunit, putative
- PF3D7_1038900: esterase, putative
- PF3D7_1039000: serine/threonine protein kinase, FIKK family
- PF3D7_1107500: prefoldin, putative
- PF3D7_1108500: succinate--CoA ligase [ADP-forming] subunit alpha, putative
- PF3D7_1110600: ribosomal protein L11, mitochondrial, putative
- PF3D7_1113500: GTP-binding protein, putative
- PF3D7_1114400: rap protein, putative
- PF3D7_1117600: peptidyl-tRNA hydrolase ICT1, putative
- PF3D7_1120300: CorA-like Mg2+ transporter protein, putative, MIT1
- PF3D7_1123700: ribosomal protein l37, mitochondrial, putative
- PF3D7_1124700: GrpE protein homolog, mitochondrial, putative
- PF3D7_1125100: ATP synthase F0 subunit b-like protein
- PF3D7_1125300: DNA-directed RNA polymerase
- PF3D7_1125400: mitochondrial import inner membrane translocase subunit TIM44, putative
- PF3D7_1126000: threonine--tRNA ligase
- PF3D7_1127300: tRNA (guanine-N(7)-)-methyltransferase, putative
- PF3D7_1129500: A/G-specific adenine glycosylase, putative
- PF3D7_1132700: 50s ribosomal protein l2, putative
- PF3D7_1132900: glycine cleavage system H protein
- PF3D7_1134000: PfHsp70-3
- PF3D7_1134500: alpha/beta hydrolase, putative
- PF3D7_1137100: ribosomal protein s9, mitochondrial, putative
- PF3D7_1137500: ribosomal protein s14, apicoplast, putative
- PF3D7_1139700: adrenodoxin reductase, putative
- PF3D7_1141200: ATP synthase-associated protein
- PF3D7_1142400: coproporphyrinogen-III oxidase HemF
- PF3D7_1142800: ATP synthase-associated protein, ATPTG6
- PF3D7_1143000: alpha/beta hydrolase, putative
- PF3D7_1144100: mitochondrial large subunit ribosomal protein, putative
- PF3D7_1145600: TMEM65 domain-containing protein, putative
- PF3D7_1147700: ATP synthase subunit delta, mitochondrial, putative
- PF3D7_1201800: COX19 cytochrome c oxidase assembly protein, putative
- PF3D7_1202200: mitochondrial phosphate carrier protein, MPC
- PF3D7_1203000: origin recognition complex subunit 1
- PF3D7_1203600: cytochrome c1 heme lyase, putative
- PF3D7_1205700: targeted glyoxalase II
- PF3D7_1206400: thiosulfate sulfurtransferase, putative
- PF3D7_1208000: ribosomal protein L29, apicoplast, putative
- PF3D7_1208300: acyl carrier protein, mitochondrial
- PF3D7_1208600: mitochondrial import inner membrane translocase subunit TIM10, putative
- PF3D7_1209900: ABC transporter B family member 7, putative, ABCB7
- PF3D7_1210000: 50S ribosomal protein L1, apicoplast, putative
- PF3D7_1211100: HSP20-like chaperone
- PF3D7_1211500: ribosomal protein S18, mitochondrial
- PF3D7_1212000: glutathione peroxidase-like thioredoxin peroxidase
- PF3D7_1212800: succinate dehydrogenase [ubiquinone] iron-sulfur subunit, mitochondrial
- PF3D7_1215000: thioredoxin peroxidase 2
- PF3D7_1215200: peptidyl-prolyl cis-trans isomerase
- PF3D7_1216000: serine--tRNA ligase, putative
- PF3D7_1223800: citrate/oxoglutarate carrier protein, putative
- PF3D7_1223900: 50S ribosomal protein L24, putative
- PF3D7_1224000: GTP cyclohydrolase I
- PF3D7_1230400: ATP-dependent protease subunit ClpQ
- PF3D7_1232200: dihydrolipoyl dehydrogenase, mitochondrial
- PF3D7_1232300: cytochrome b5, putative
- PF3D7_1233000: elongation factor G
- PF3D7_1233300: pentatricopeptide repeat domain-containing protein, putative
- PF3D7_1234900: chch domain-containing protein, putative
- PF3D7_1235200: V-type K+-independent H+-translocating inorganic pyrophosphatase, VP2
- PF3D7_1235400: tetQ family GTPase, putative
- PF3D7_1235700: ATP synthase subunit beta, mitochondrial
- PF3D7_1236700: S-adenosyl-methyltransferase, putative
- PF3D7_1239100: ribosomal protein L23, mitochondrial, putative
- PF3D7_1239700: ATP-dependent zinc metalloprotease FTSH 1
- PF3D7_1240000: 3-hydroxyisobutyryl-CoA hydrolase, putative
- PF3D7_1241600: S-adenosylmethionine mitochondrial carrier protein, SAMC
- PF3D7_1242200: queuine tRNA-ribosyltransferase, putative
- PF3D7_1242900: mitochondrial import inner membrane translocase subunit TIM13, putative
- PF3D7_1245400: 50S ribosomal protein L3, mitochondrial, putative
- PF3D7_1246500: methyltransferase, putative
- PF3D7_1247000: F-box only protein 9 homolog, putative
- PF3D7_1248500: bax inhibitor 1, putative
- PF3D7_1249500
- PF3D7_1249900: ribosomal RNA small subunit methyltransferase a2, putative
- PF3D7_1304500: small heat shock protein, putative
- PF3D7_1305200: AP2 domain transcription factor, putative
- PF3D7_1307300: ATP-dependent RNA helicase dbp6
- PF3D7_1309600: ribosomal RNA methyltransferase, putative
- PF3D7_1310000: ATP synthase subunit o, mitochondrial, putative
- PF3D7_1310900: ribosomal protein S15, mitochondrial, putativee
- PF3D7_1311000: protein ISD11, putative
- PF3D7_1311300: ATP synthase subunit gamma, mitochondrial
- PF3D7_1311700: cytochrome c, putative
- PF3D7_1311800: M1-family alanyl aminopeptidase
- PF3D7_1312400: translation initiation factor IF-2, putative
- PF3D7_1312600: 2-oxoisovalerate dehydrogenase subunit alpha, mitochondrial, putative
- PF3D7_1313300: peptidyl-prolyl cis-trans isomerase, putative
- PF3D7_1314300: macro domain-containing protein, putative
- PF3D7_1314600: lipoate-protein ligase 1
- PF3D7_1316000: protein kinase, putative
- PF3D7_1318600: thioredoxin, putative
- PF3D7_1320400: type I signal peptidase
- PF3D7_1320800: dihydrolipoyllysine-residue succinyltransferase component of 2-oxoglutarate dehydrogenase complex
- PF3D7_1322800: respiratory chain complex 2 associated protein 2, c2ap2
- PF3D7_1324400: PRELI domain-containing protein, putative
- PF3D7_1324900: L-lactate dehydrogenase
- PF3D7_1325100: phosphoribosylpyrophosphate synthetase
- PF3D7_1325600: mitochondrial fission 1 protein, putative
- PF3D7_1326000: cytochrome b-c1 complex subunit 12, putative, c3ap2
- PF3D7_1326800: syntaxin, Qa-SNARE family
- PF3D7_1327800: ribose-phosphate pyrophosphokinase, putative
- PF3D7_1329000: DNA-directed RNA polymerase III subunit RPC1, putative
- PF3D7_1330300: DnaJ protein, putative
- PF3D7_1331100: DNA polymerase theta, putative
- PF3D7_1332300: trafficking protein particle complex subunit 2, putative
- PF3D7_1332700: ATP-dependent RNA helicase DBP8, putative
- PF3D7_1337000: mitochondrial intermediate peptidase, putative
- PF3D7_1339400: COX14 cytochrome c oxidase subunit apicox14, putative
- PF3D7_1339500: ribosomal protein L49, mitochondrial, putative
- PF3D7_1342100: aconitate hydratase
- PF3D7_1344000: aminomethyltransferase, putative
- PF3D7_1345100: thioredoxin 2
- PF3D7_1345200: rhomboid protease ROM6, putative
- PF3D7_1345700: isocitrate dehydrogenase [NADP], mitochondrial
- PF3D7_1346600: respiratory chain complex 2 associated protein 4
- PF3D7_1347100: DNA topoisomerase 3
- PF3D7_1352100: ABC transporter B family member 6, putative, ABCB6
- PF3D7_1353700: reactive oxygen species modulator 1, putative
- PF3D7_1356200: mitochondrial import inner membrane translocase subunit TIM23, putative
- PF3D7_1357000: elongation factor 1-alpha
- PF3D7_1357100: elongation factor 1-alpha
- PF3D7_1360000: ATP synthase-associated protein, putative
- PF3D7_1360500: guanylyl cyclase beta
- PF3D7_1361700: cytochrome c oxidase subunit 2a, putative
- PF3D7_1362000: COX24
- PF3D7_1363300: 50S ribosomal protein L9, mitochondrial, putative
- PF3D7_1363500: CCR4 domain-containing protein 2, putative
- PF3D7_1365100: ribosomal protein s17, mitochondrial, mtrps17
- PF3D7_1365500: glycine cleavage system T protein, putative aminomethyltransferase, mitochondrial, putative
- PF3D7_1366500: nucleoside diphosphate kinase
- PF3D7_1367500: NADH-cytochrome b5 reductase, putative
- PF3D7_1368600: mitochondrial import inner membrane translocase subunit TIM9, putative
- PF3D7_1368700: mitochondrial carrier protein, putative
- PF3D7_1402200: cytochrome c oxidase subunit apicox19, putative, apicox19
- PF3D7_1404100: cytochrome c, putative
- PF3D7_1404400: mitochondrial ribosomal protein L16 precursor, putative
- PF3D7_1408400: FANCJ-like helicase, putative
- PF3D7_1411200: rhomboid protease ROM8
- PF3D7_1411600: GTP-binding protein protein obg1
- PF3D7_1411700: methyltransferase METTL16
- PF3D7_1412400: 1-phosphatidylinositol-3-phosphate 5-kinase
- PF3D7_1414900: ATP-dependent protease, putative
- PF3D7_1415000: uracil-DNA glycosylase
- PF3D7_1415800: ribosomal RNA small subunit methyltransferase a1
- PF3D7_1415900: zinc finger protein, putative
- PF3D7_1416300: n-acyl-phosphatidylethanolamine-hydrolyzing phospholipase d, putative
- PF3D7_1416800: lysine--tRNA ligase, putative
- PF3D7_1417900: cleavage and polyadenylation specificity factor subunit 4, putative
- PF3D7_1419800: glutathione reductase
- PF3D7_1420300: DNL-type zinc finger protein; hsp70-escort protein 1
- PF3D7_1421500: mitochondrial import inner membrane translocase subunit TIM8, putative
- PF3D7_1422100: ribosomal protein L21, mitochondrial, putative
- PF3D7_1425200: enoyl-CoA hydratase, putative
- PF3D7_1426900: cytochrome b-c1 complex subunit 6, putative
- PF3D7_1428700: heme/steroid binding domain containing protein, putative
- PF3D7_1429700: ribosomal protein L15, mitochondrial, putative
- PF3D7_1431000: ribosomal protein L17, mitochondrial, putative
- PF3D7_1431600: succinyl-CoA ligase [ADP-forming] subunit beta
- PF3D7_1432100: voltage-dependent anion-selective channel protein, putative
- PF3D7_1434700: mitochondrial import inner membrane translocase subunit TIM17, putative
- PF3D7_1434800: mitochondrial acidic protein MAM33, putative
- PF3D7_1435000: cytochrome c oxidase assembly protein cox15
- PF3D7_1436500: GTP-binding protein, putative
- PF3D7_1437700: succinyl-CoA ligase, putative
- PF3D7_1439400: cytochrome b-c1 complex subunit Rieske, putative
- PF3D7_1439600: cytochrome c oxidase subunit ndufa4, putative, ndufa4
- PF3D7_1440100: cohesin complex subunit, putative
- PF3D7_1441700: mitochondrial inner membrane protease atp23, putative
- PF3D7_1441800: vacuolar protein sorting-associated protein 60, putative
- PF3D7_1442200: GTP-binding protein yiha2
- PF3D7_1443500: poly(A)-specific ribonuclease PARN, putative
- PF3D7_1445200: ATP-dependent RNA helicase MAK5, putative
- PF3D7_1445300: ribosomal protein S29, mitochondrial, putative
- PF3D7_1446400: pyruvate dehydrogenase E1 component subunit beta
- PF3D7_1446800: heme detoxification protein
- PF3D7_1447300: mitochondrial ribosomal protein S14 precursor, putative
- PF3D7_1449400: crossover junction endonuclease MUS81, putative
- PF3D7_1450900: acetyl-CoA acetyltransferase, putative
- PF3D7_1451800: sortilin
- PF3D7_1452200: aminomethyltransferase, putative
- PF3D7_1454100: tRNA intron endonuclease, putative
- PF3D7_1454300: snf1-related serine/threonine protein kinase kin
- PF3D7_1454400: aminopeptidase P
- PF3D7_1454500: iron-sulfur cluster assembly protein ISCU
- PF3D7_1454600: ribosomal protein S11, mitochondrial, putative
- PF3D7_1456100: serine hydroxymethyltransferase
- PF3D7_1458100: protein PET117, putative
- PF3D7_1458700: exonuclease V, mitochondrial, putative
- PF3D7_1459300: OPA3-like protein, putative
- PF3D7_1461200: U3 small nucleolar ribonucleoprotein protein IMP3, putative
- PF3D7_1461900: valine--tRNA ligase, putative
- PF3D7_1462700: cytochrome c1, heme protein, mitochondrial, putative, CYTC1
- PF3D7_1463300: DNA polymerase alpha subunit B, putative
- PF3D7_1463800: ribosomal protein S6, mitochondrial, putative
- PF3D7_1464900: ATP-dependent zinc metalloprotease FTSH, putative
- PF3D7_1470400: mitochondrial pyruvate carrier protein 2, putative, MPC2
- PF3D7_1472700: DNA-directed RNA polymerase, alpha subunit, putative
- PF3D7_1474100: ribosomal protein L20, mitochondrial, putative
- PF3D7_1475300: COX11 cytochrome c oxidase assembly protein putative
- PF3D7_1476700: lysophospholipase lpl1, lpl1

Category: Physiology > Mitochondrial functions
